Organism: Homo sapiens

Regulation collected from pathway and interaction resources:
- BIRC6+RPS27A complex activates [this gene product] [SIGNOR; PMID 34199813]
- BIRC6+UBA52 complex activates [this gene product] [SIGNOR; PMID 34199813]
- BIRC6+UBB complex activates [this gene product] [SIGNOR; PMID 34199813]
- BIRC6+UBC complex activates [this gene product] [SIGNOR; PMID 34199813]
- RPS27A+UBE2A complex activates [this gene product] [SIGNOR; PMID 34199813]
- RPS27A+UBE2B complex activates [this gene product] [SIGNOR; PMID 34199813]
- RPS27A+UBE2C complex activates [this gene product] [SIGNOR; PMID 34199813]
- RPS27A+UBE2D1 complex activates [this gene product] [SIGNOR; PMID 34199813]
- RPS27A+UBE2D2 complex activates [this gene product] [SIGNOR; PMID 34199813]
- RPS27A+UBE2D3 complex activates [this gene product] [SIGNOR; PMID 34199813]
- RPS27A+UBE2D4 complex activates [this gene product] [SIGNOR; PMID 34199813]
- RPS27A+UBE2E1 complex activates [this gene product] [SIGNOR; PMID 34199813]
- RPS27A+UBE2E2 complex activates [this gene product] [SIGNOR; PMID 34199813]
- RPS27A+UBE2E3 complex activates [this gene product] [SIGNOR; PMID 34199813]
- RPS27A+UBE2G1 complex activates [this gene product] [SIGNOR; PMID 34199813]
- RPS27A+UBE2G2 complex activates [this gene product] [SIGNOR; PMID 34199813]
- RPS27A+UBE2H complex activates [this gene product] [SIGNOR; PMID 34199813]
- RPS27A+UBE2I complex activates [this gene product] [SIGNOR; PMID 34199813]
- RPS27A+UBE2J1 complex activates [this gene product] [SIGNOR; PMID 34199813]
- RPS27A+UBE2J2 complex activates [this gene product] [SIGNOR; PMID 34199813]
- RPS27A+UBE2K complex activates [this gene product] [SIGNOR; PMID 34199813]
- RPS27A+UBE2L3 complex activates [this gene product] [SIGNOR; PMID 34199813]
- RPS27A+UBE2L5 complex activates [this gene product] [SIGNOR; PMID 34199813]
- RPS27A+UBE2L6 complex activates [this gene product] [SIGNOR; PMID 34199813]
- RPS27A+UBE2M complex activates [this gene product] [SIGNOR; PMID 34199813]
- RPS27A+UBE2N complex activates [this gene product] [SIGNOR; PMID 34199813]
- RPS27A+UBE2NL complex activates [this gene product] [SIGNOR; PMID 34199813]
- RPS27A+UBE2Q1 complex activates [this gene product] [SIGNOR; PMID 34199813]
- RPS27A+UBE2Q2 complex activates [this gene product] [SIGNOR; PMID 34199813]
- RPS27A+UBE2R2 complex activates [this gene product] [SIGNOR; PMID 34199813]
- RPS27A+UBE2S complex activates [this gene product] [SIGNOR; PMID 34199813]
- RPS27A+UBE2T complex activates [this gene product] [SIGNOR; PMID 34199813]
- RPS27A+UBE2U complex activates [this gene product] [SIGNOR; PMID 34199813]
- RPS27A+UBE2V1 complex activates [this gene product] [SIGNOR; PMID 34199813]
- RPS27A+UBE2V2 complex activates [this gene product] [SIGNOR; PMID 34199813]
- RPS27A+UBE2W complex activates [this gene product] [SIGNOR; PMID 34199813]
- RPS27A+UBE2Z complex activates [this gene product] [SIGNOR; PMID 34199813]
- UBA52+UBE2A complex activates [this gene product] [SIGNOR; PMID 34199813]
- UBA52+UBE2B complex activates [this gene product] [SIGNOR; PMID 34199813]
- UBA52+UBE2C complex activates [this gene product] [SIGNOR; PMID 34199813]
- UBA52+UBE2D1 complex activates [this gene product] [SIGNOR; PMID 34199813]
- UBA52+UBE2D2 complex activates [this gene product] [SIGNOR; PMID 34199813]
- UBA52+UBE2D3 complex activates [this gene product] [SIGNOR; PMID 34199813]
- UBA52+UBE2D4 complex activates [this gene product] [SIGNOR; PMID 34199813]
- UBA52+UBE2E1 complex activates [this gene product] [SIGNOR; PMID 34199813]
- UBA52+UBE2E2 complex activates [this gene product] [SIGNOR; PMID 34199813]
- UBA52+UBE2E3 complex activates [this gene product] [SIGNOR; PMID 34199813]
- UBA52+UBE2G1 complex activates [this gene product] [SIGNOR; PMID 34199813]
- UBA52+UBE2G2 complex activates [this gene product] [SIGNOR; PMID 34199813]
- UBA52+UBE2H complex activates [this gene product] [SIGNOR; PMID 34199813]
- UBA52+UBE2I complex activates [this gene product] [SIGNOR; PMID 34199813]
- UBA52+UBE2J1 complex activates [this gene product] [SIGNOR; PMID 34199813]
- UBA52+UBE2J2 complex activates [this gene product] [SIGNOR; PMID 34199813]
- UBA52+UBE2K complex activates [this gene product] [SIGNOR; PMID 34199813]
- UBA52+UBE2L3 complex activates [this gene product] [SIGNOR; PMID 34199813]
- UBA52+UBE2L5 complex activates [this gene product] [SIGNOR; PMID 34199813]
- UBA52+UBE2L6 complex activates [this gene product] [SIGNOR; PMID 34199813]
- UBA52+UBE2M complex activates [this gene product] [SIGNOR; PMID 34199813]
- UBA52+UBE2N complex activates [this gene product] [SIGNOR; PMID 34199813]
- UBA52+UBE2NL complex activates [this gene product] [SIGNOR; PMID 34199813]
- UBA52+UBE2Q1 complex activates [this gene product] [SIGNOR; PMID 34199813]
- UBA52+UBE2Q2 complex activates [this gene product] [SIGNOR; PMID 34199813]
- UBA52+UBE2R2 complex activates [this gene product] [SIGNOR; PMID 34199813]
- UBA52+UBE2S complex activates [this gene product] [SIGNOR; PMID 34199813]
- UBA52+UBE2T complex activates [this gene product] [SIGNOR; PMID 34199813]
- UBA52+UBE2U complex activates [this gene product] [SIGNOR; PMID 34199813]
- UBA52+UBE2V1 complex activates [this gene product] [SIGNOR; PMID 34199813]
- UBA52+UBE2V2 complex activates [this gene product] [SIGNOR; PMID 34199813]
- UBA52+UBE2W complex activates [this gene product] [SIGNOR; PMID 34199813]
- UBA52+UBE2Z complex activates [this gene product] [SIGNOR; PMID 34199813]
- UBB+UBE2A complex activates [this gene product] [SIGNOR; PMID 34199813]
- UBB+UBE2B complex activates [this gene product] [SIGNOR; PMID 34199813]
- UBB+UBE2C complex activates [this gene product] [SIGNOR; PMID 34199813]
- UBB+UBE2D1 complex activates [this gene product] [SIGNOR; PMID 34199813]
- UBB+UBE2D2 complex activates [this gene product] [SIGNOR; PMID 34199813]
- UBB+UBE2D3 complex activates [this gene product] [SIGNOR; PMID 34199813]
- UBB+UBE2D4 complex activates [this gene product] [SIGNOR; PMID 34199813]
- UBB+UBE2E1 complex activates [this gene product] [SIGNOR; PMID 34199813]
- UBB+UBE2E2 complex activates [this gene product] [SIGNOR; PMID 34199813]
- UBB+UBE2E3 complex activates [this gene product] [SIGNOR; PMID 34199813]
- UBB+UBE2G1 complex activates [this gene product] [SIGNOR; PMID 34199813]
- UBB+UBE2G2 complex activates [this gene product] [SIGNOR; PMID 34199813]
- UBB+UBE2H complex activates [this gene product] [SIGNOR; PMID 34199813]
- UBB+UBE2I complex activates [this gene product] [SIGNOR; PMID 34199813]
- UBB+UBE2J1 complex activates [this gene product] [SIGNOR; PMID 34199813]
- UBB+UBE2J2 complex activates [this gene product] [SIGNOR; PMID 34199813]
- UBB+UBE2K complex activates [this gene product] [SIGNOR; PMID 34199813]
- UBB+UBE2L3 complex activates [this gene product] [SIGNOR; PMID 34199813]
- UBB+UBE2L5 complex activates [this gene product] [SIGNOR; PMID 34199813]
- UBB+UBE2L6 complex activates [this gene product] [SIGNOR; PMID 34199813]
- UBB+UBE2M complex activates [this gene product] [SIGNOR; PMID 34199813]
- UBB+UBE2N complex activates [this gene product] [SIGNOR; PMID 34199813]
- UBB+UBE2NL complex activates [this gene product] [SIGNOR; PMID 34199813]
- UBB+UBE2Q1 complex activates [this gene product] [SIGNOR; PMID 34199813]
- UBB+UBE2Q2 complex activates [this gene product] [SIGNOR; PMID 34199813]
- UBB+UBE2R2 complex activates [this gene product] [SIGNOR; PMID 34199813]
- UBB+UBE2S complex activates [this gene product] [SIGNOR; PMID 34199813]
- UBB+UBE2T complex activates [this gene product] [SIGNOR; PMID 34199813]
- UBB+UBE2U complex activates [this gene product] [SIGNOR; PMID 34199813]
- UBB+UBE2V1 complex activates [this gene product] [SIGNOR; PMID 34199813]
- UBB+UBE2V2 complex activates [this gene product] [SIGNOR; PMID 34199813]
- UBB+UBE2W complex activates [this gene product] [SIGNOR; PMID 34199813]
- UBB+UBE2Z complex activates [this gene product] [SIGNOR; PMID 34199813]
- UBC+UBE2A complex activates [this gene product] [SIGNOR; PMID 34199813]
- UBC+UBE2B complex activates [this gene product] [SIGNOR; PMID 34199813]
- UBC+UBE2C complex activates [this gene product] [SIGNOR; PMID 34199813]
- UBC+UBE2D1 complex activates [this gene product] [SIGNOR; PMID 34199813]
- UBC+UBE2D2 complex activates [this gene product] [SIGNOR; PMID 34199813]
- UBC+UBE2D3 complex activates [this gene product] [SIGNOR; PMID 34199813]
- UBC+UBE2D4 complex activates [this gene product] [SIGNOR; PMID 34199813]
- UBC+UBE2E1 complex activates [this gene product] [SIGNOR; PMID 34199813]
- UBC+UBE2E2 complex activates [this gene product] [SIGNOR; PMID 34199813]
- UBC+UBE2E3 complex activates [this gene product] [SIGNOR; PMID 34199813]
- UBC+UBE2G1 complex activates [this gene product] [SIGNOR; PMID 34199813]
- UBC+UBE2G2 complex activates [this gene product] [SIGNOR; PMID 34199813]
- UBC+UBE2H complex activates [this gene product] [SIGNOR; PMID 34199813]
- UBC+UBE2I complex activates [this gene product] [SIGNOR; PMID 34199813]
- UBC+UBE2J1 complex activates [this gene product] [SIGNOR; PMID 34199813]
- UBC+UBE2J2 complex activates [this gene product] [SIGNOR; PMID 34199813]
- UBC+UBE2K complex activates [this gene product] [SIGNOR; PMID 34199813]
- UBC+UBE2L3 complex activates [this gene product] [SIGNOR; PMID 34199813]
- UBC+UBE2L5 complex activates [this gene product] [SIGNOR; PMID 34199813]
- UBC+UBE2L6 complex activates [this gene product] [SIGNOR; PMID 34199813]
- UBC+UBE2M complex activates [this gene product] [SIGNOR; PMID 34199813]
- UBC+UBE2N complex activates [this gene product] [SIGNOR; PMID 34199813]
- UBC+UBE2NL complex activates [this gene product] [SIGNOR; PMID 34199813]
- UBC+UBE2Q1 complex activates [this gene product] [SIGNOR; PMID 34199813]
- UBC+UBE2Q2 complex activates [this gene product] [SIGNOR; PMID 34199813]
- UBC+UBE2R2 complex activates [this gene product] [SIGNOR; PMID 34199813]
- UBC+UBE2S complex activates [this gene product] [SIGNOR; PMID 34199813]
- UBC+UBE2T complex activates [this gene product] [SIGNOR; PMID 34199813]
- UBC+UBE2U complex activates [this gene product] [SIGNOR; PMID 34199813]
- UBC+UBE2V1 complex activates [this gene product] [SIGNOR; PMID 34199813]
- UBC+UBE2V2 complex activates [this gene product] [SIGNOR; PMID 34199813]
- UBC+UBE2W complex activates [this gene product] [SIGNOR; PMID 34199813]
- UBC+UBE2Z complex activates [this gene product] [SIGNOR; PMID 34199813]
- Binding partners, no direction known: EWSR1 [HPRD, SPIKE; PMID 16189514, 16713569]; FATE1 [HPRD, HuRI, IntAct, SPIKE; PMID 16189514, 32296183, 16713569]; FBP1 [HPRD, SPIKE; PMID 16189514]; [this gene product] [BioGRID, HINT; PMID 29300766, 29507230]

Intercellular roles and location: intracellular, transmembrane, transmembrane predicted

Target: RNF183
Identifier: Q96D59
Protein name: E3 ubiquitin-protein ligase RNF183